5-aminolevulinic acid (Homo sapiens): relations recorded in Recon X
The pairs below are inferred automatically from reactions and complexes. Any citations are for those, not for the pair itself.

5-aminolevulinic acid is produced from 2-amino-3-oxoadipic acid [PMID 7592562]; glycine [PMID 2263504]; succinyl-CoA(5-) [PMID 2263504].
5-aminolevulinic acid is used to produce 2-amino-3-oxoadipic acid [PMID 7592562]; porphobilinogen(1-).
5-aminolevulinic acid reacts with carbon dioxide [PMID 7592562].